bta-miR-212
Bos taurus, miRTarBase

Content: experimentally tested microRNA to target interactions; genes are those of the organism named

Repressed targets with strong evidence (1):
- SIRT2 (sirtuin 2): Luciferase reporter assay, Western blotting, qRT-PCR; PMID 32295660
